Nephronophthisis-Pathobiology and Molecular Pathogenesis of a Rare Kidney Genetic Disease
Nephronophthisis-Pathobiology and Molecular Pathogenesis of a Rare Kidney Genetic Disease. Shabarni Gupta, et al. Genes (Basel). 2021 Nov;12(11):1762. PMC8623546, F6

Janus kinase (Jak)/signal transducer and activator of transcription (Stat) pathway in cystogenesis: In the absence of flow, ciliary PC1 activates Jak2 which STAT3. Lack of flow also triggers PC1 CTT cleavage which activates STAT6 and NF-kappaB p100 (P100). STATs along with P100 translocates to the nucleus mediating transcription of genes required for cell proliferation, migration, development, differentiation, and immune responses. Cytokines released due to renal injury and immune response triggers may activate STAT3 and STAT1. Growth hormone (GH)-mediated signal transduction activates STAT5. STAT3 and STAT6 also facilitate monocyte differentiation to macrophage. These translocate to the nucleus mediating the expression of Jak/Stat downstream targets. (Modified and redrawn using BioRender.com [,]).

Candidate Homo sapiens genes, from OCR of the figure and alias matching: STAT1, STAT6, STAT3
